Curated chemical-gene interactions, Comparative Toxicogenomics Database
Organism: Oryctolagus cuniculus

The compound results in decreased expression of protein:
- CCND1, CCNE1, CDK2, CDK4 (PMID 18952254)

The compound results in increased expression of protein:
- CDKN1A, CDKN1B (PMID 18952254)

Compound: tris(2-carboxyethyl)phosphine (MeSH C080938)
